Reaction: H+ + NADPH + 1-Hydroxy-2-methyl-2-butenyl 4-diphosphate <-> H2O + NADP+ + Isopentenyl diphosphate (SABIO-RK)
Pathways: Biosynthesis of secondary metabolites; Metabolic pathways; Terpenoid backbone biosynthesis
KEGG Reaction: R05884